PILRA (paired immunoglobin-like type 2 receptor alpha)
Signalling relations curated in SPIKE. Organism: Homo sapiens.

Interacts with: PTPN6 (Y2H) [PMID 17145710]